Data on one enzyme class from the literature (BRENDA) (part 3 of 4)

Ki:
- 0.2 mM for NAD+ (pH 8.0, temperature not specified in the publication); Cupriavidus necator [Lauterbach 2011b]
- 0.2 mM for NADH (pH 8.0, temperature not specified in the publication); Cupriavidus necator [Lauterbach 2011b]

KM:
- 0.00025 mM for reduced ferredoxin (pH and temperature not specified in the publication); Thermotoga maritima [Schut 2009]
- 0.0007 mM for NADPH (30°C, pH 7.0); Gloeocapsa alpicola [Serebryakova 2006]
- 0.0023 mM for NADH (30°C, pH 7.0); Gloeocapsa alpicola [Serebryakova 2006]
- 0.0035 mM for NAD+ (30°C, pH 8.5); Gloeocapsa alpicola [Serebryakova 2006]
- 0.013 mM for NADH (electron acceptor resazurine); Cupriavidus necator [Popov 1985b]
- 0.017 mM for NADH (70°C); Caldanaerobacter subterraneus subsp. tengcongensis [Soboh 2004]
- 0.028 mM for oxidized resazurin; Cupriavidus necator [Popov 1985b]
- 0.0306 mM for reduced methyl viologen (30°C, pH 7.0); Gloeocapsa alpicola [Serebryakova 2006]
- 0.037 mM for H2; Cupriavidus necator [Schneider 1976]
- 0.0375 mM for oxidized methyl viologen (30°C, pH 8.5); Gloeocapsa alpicola [Serebryakova 2006]
- 0.04 mM for NADH (electron acceptor benzyl viologen); Cupriavidus necator [Popov 1985b]
- 0.042 mM for NADH (electron acceptor methyl viologen); Cupriavidus necator [Popov 1985b]
- 0.05 mM for methyl viologen (at pH 9.4); Rhodococcus opacus [Schneider 1984a]
- 0.054 mM for NADH (electron acceptor ferricyanide); Cupriavidus necator [Popov 1985b]
- 0.056 mM for NADH (pH 8.0, temperature not specified in the publication); Cupriavidus necator [Lauterbach 2011b]
- 0.0578 mM for Oxidized benzyl viologen (30°C, pH 8.5); Gloeocapsa alpicola [Serebryakova 2006]
- 0.06 mM for NADH (electron acceptor 2,6-dichlorophenolindophenol); Cupriavidus necator [Popov 1985b]
- 0.063 mM for H2; Rhodococcus opacus [Aggag 1974]
- 0.07 mM for NADH (electron acceptor methylene blue); Cupriavidus necator [Popov 1985b]
- 0.089 mM for reduced methyl viologen (pH 6.3, 60°C); Synechocystis sp. [Schmitz 2002]
- 0.09 mM for NAD+ (70°C); Caldanaerobacter subterraneus subsp. tengcongensis [Soboh 2004]
- 0.123 mM for NAD+; Cupriavidus necator, Rhodococcus opacus [Schneider 1976, Aggag 1974]
- 0.13 mM for NAD+; Hydrogenomonas sp. [Pfitzner 1970]
- 0.15 mM for NAD+; Rhodococcus opacus [Schneider 1984a]
- 0.19 mM for H2; Hydrogenomonas sp. [Pfitzner 1970]
- 0.197 mM for NAD+ (pH 8.0, temperature not specified in the publication); Cupriavidus necator [Lauterbach 2011b]
- 0.25 mM for oxidized methylene blue; Cupriavidus necator [Popov 1985b]
- 0.38 mM for FAD; Rhodococcus opacus [Schneider 1984a]
- 0.44 mM for methylene blue; Rhodococcus opacus [Schneider 1984a]
- 0.44 mM for oxidized 2,6-dichlorophenolindophenol; Cupriavidus necator [Popov 1985b]
- 0.45 mM for ferricyanide; Cupriavidus necator [Popov 1985b]
- 0.56 mM for NAD+; Cupriavidus necator [Schneider 1976]
- 0.9 mM for methyl viologen (at pH 8.0); Rhodococcus opacus [Schneider 1984a]
- 4 mM for ferricyanide; Rhodococcus opacus [Schneider 1984a]
- 4.1 mM for benzyl viologen; Cupriavidus necator [Popov 1985b]
- 5.9 mM for methyl viologen; Cupriavidus necator [Popov 1985b]

kcat:
- 109 s-1 for H2 (pH 8.0, HoxI deletion mutant enzyme, with NAD+); Cupriavidus necator [Burgdorf 2005a]
- 109 s-1 for NAD+ (pH 8.0, HoxI deletion mutant enzyme, with H2); Cupriavidus necator [Burgdorf 2005a]
- 120 s-1 for H2 (pH 8.0, wild-type enzyme complex including HoxI, with oxidized benzyl viologen); Cupriavidus necator [Burgdorf 2005a]
- 120 s-1 for Oxidized benzyl viologen (pH 8.0, wild-type enzyme complex including HoxI, with H2); Cupriavidus necator [Burgdorf 2005a]
- 143 s-1 for H2 (pH 8.0, wild-type enzyme complex including HoxI, with NAD+); Cupriavidus necator [Burgdorf 2005a]
- 143 s-1 for NAD+ (pH 8.0, wild-type enzyme complex including HoxI, with H2); Cupriavidus necator [Burgdorf 2005a]
- 171 s-1 for ferrocyanide (pH 8.0, HoxI deletion mutant enzyme, with NADH); Cupriavidus necator [Burgdorf 2005a]
- 171 s-1 for NADH (pH 8.0, HoxI deletion mutant enzyme, with ferrocyanide); Cupriavidus necator [Burgdorf 2005a]
- 171 s-1 for NADH (reaction with K3Fe(CN)6, tetrameric enzyme form); Cupriavidus necator [Burgdorf 2005a]
- 2 s-1 for ferrocyanide (pH 8.0, wild-type enzyme complex including HoxI, with NADPH); Cupriavidus necator [Burgdorf 2005a]
- 2 s-1 for NADPH (pH 8.0, wild-type enzyme complex including HoxI, with ferrocyanide); Cupriavidus necator [Burgdorf 2005a]
- 212 s-1 for H2; Cupriavidus necator [Friedrich 1984]
- 222 s-1 for ferrocyanide (pH 8.0, wild-type enzyme complex including HoxI, with NADH); Cupriavidus necator [Burgdorf 2005a]
- 222 s-1 for NADH (pH 8.0, wild-type enzyme complex including HoxI, with ferrocyanide); Cupriavidus necator [Burgdorf 2005a]
- 222 s-1 for NADH (reaction with K3Fe(CN)6, hexameric enzyme form); Cupriavidus necator [Burgdorf 2005a]
- 284 s-1 for ferrocyanide (pH 8.0, HoxI deletion mutant enzyme, with H2); Cupriavidus necator [Burgdorf 2005a]
- 284 s-1 for H2 (pH 8.0, HoxI deletion mutant enzyme, with ferrocyanide); Cupriavidus necator [Burgdorf 2005a]
- 372 s-1 for ferrocyanide (pH 8.0, wild-type enzyme complex including HoxI, with H2); Cupriavidus necator [Burgdorf 2005a]
- 372 s-1 for H2 (pH 8.0, wild-type enzyme complex including HoxI, with ferrocyanide); Cupriavidus necator [Burgdorf 2005a]
- 70 s-1 for H2 (pH 8.0, HoxI deletion mutant enzyme, with oxidized benzyl viologen); Cupriavidus necator [Burgdorf 2005a]
- 70 s-1 for Oxidized benzyl viologen (pH 8.0, HoxI deletion mutant enzyme, with H2); Cupriavidus necator [Burgdorf 2005a]

Specific activity:
- H2-uptake activity at different conditions; Frankia sp. R43 [Mohapatra 2004]
- determination of H2 production rates in vivo; Thiocapsa roseopersicina [Rakhely 2004]
- hydrogen-driven methane monooxygenase activity in the soluble periplasmic fraction, overview; Methylococcus capsulatus [Hanczar 2002]
- no H2 producing activity in several strains grown without nitrogen and nickel, overview; Frankia sp. [Leul 2005]
- 0.0006 µmol/min/mg (cell culture in nitrogen-enriched medium, anaerobic conditions, H2 production using reduced methyl viologen as electron donor); Frankia sp. R43 [Mohapatra 2004]
- 0.0006 µmol/min/mg (soluble periplasmic fraction, hydrogen producing activity with electron donor reduced methylene blue); Methylococcus capsulatus [Hanczar 2002]
- 0.0017 µmol/min/mg (soluble periplasmic fraction, hydrogen producing activity with electron acceptor oxidized methyl viologen); Methylococcus capsulatus [Hanczar 2002]
- 0.0018 µmol/min/mg (cell culture in nitrogen-limited medium, anaerobic conditions, H2 production using reduced methyl viologen as electron donor); Frankia sp. R43 [Mohapatra 2004]
- 0.0029 µmol/min/mg (soluble periplasmic fraction, hydrogen producing activity with electron donor NADH); Methylococcus capsulatus [Hanczar 2002]
- 0.006 µmol/min/mg (soluble periplasmic fraction, hydrogen producing activity with electron donor reduced benzyl viologen); Methylococcus capsulatus [Hanczar 2002]
- 0.0095 µmol/min/mg (soluble periplasmic fraction, hydrogen producing activity with electron acceptor oxidized benzyl viologen); Methylococcus capsulatus [Hanczar 2002]
- 0.0113 µmol/min/mg (soluble periplasmic fraction, hydrogen producing activity with electron donor reduced methyl viologen); Methylococcus capsulatus [Hanczar 2002]
- 0.0175 µmol/min/mg (soluble periplasmic fraction, hydrogen producing activity with electron acceptor oxidized methylene blue); Methylococcus capsulatus [Hanczar 2002]
- 0.0255 µmol/min/mg (soluble periplasmic fraction, hydrogen producing activity with electron acceptor NAD+); Methylococcus capsulatus [Hanczar 2002]
- 0.035 µmol/min/mg (H2 producing activity, strain R43 grown without nitrogen and nickel, from host plant Compotonia cunninghamiana, with reduced methyl viologen as electron donor); Frankia sp. [Leul 2005]
- 0.076 µmol/min/mg (crude extract, pH and temperature not specified in the publication); Synechocystis sp. [Germer 2009]
- 0.11 µmol/min/mg (H2 producing activity, strain UGL011101 grown without nitrogen and nickel, from host plant Alnus incana, with reduced methyl viologen as electron donor); Frankia sp. [Leul 2005]
- 0.3 µmol/min/mg (H2 producing activity, strain HFPCcI3 grown without nitrogen and nickel, from host plant Compotonia cunninghamiana, with reduced methyl viologen as electron donor); Frankia sp. [Leul 2005]
- 0.6 µmol/min/mg (H2-evolution in vivo, fermenter-grown cells); Caldanaerobacter subterraneus subsp. tengcongensis [Soboh 2004]
- 0.6 µmol/min/mg (reaction with NADPH and ferrocyanide, purified wild-type enzyme complex including HoxI, no reaction with the HoxI deletion mutant); Cupriavidus necator [Burgdorf 2005a]
- 1.7 µmol/min/mg (recombinant enzyme expressed in Ralstonia eutropha); Rhodococcus opacus [Porthun 2002]
- 10 µmol/min/mg (purified enzyme, H2 production); Caldanaerobacter subterraneus subsp. tengcongensis [Soboh 2004]
- 100 µmol/min/mg (electron acceptor benzyl viologen); Cupriavidus necator [Happe 2000]
- 102.1 µmol/min/mg (reaction with H2 and ferrocyanide, purified HoxI deletion mutant enzyme); Cupriavidus necator [Burgdorf 2005a]
- 103 µmol/min/mg; Rhodococcus opacus [Aggag 1974]
- 108.8 µmol/min/mg (reaction with H2 and ferrocyanide, purified wild-type enzyme complex including HoxI); Cupriavidus necator [Burgdorf 2005a]
- 125-175 µmol/min/mg (activity of different batches with NADH and ferricyanide); Cupriavidus necator [Van der Linden 2004]
- 1263 µmol/min/mg (activity of different batches with benzyl viologen and H2); Cupriavidus necator [Van der Linden 2004]
- 1300 µmol/min/mg (purified enzyme, with substrates oxidized benzyl viologen and NADH); Caldanaerobacter subterraneus subsp. tengcongensis [Soboh 2004]
- 15 µmol/min/mg (native purified enzyme complex from strain PCC 6301, hydrogen-forming activity, cofactor reduced methyl viologen); Synechocystis sp. [Schmitz 2002]
- 17-84 µmol/min/mg (activity of different batches with NAD+ and H2); Cupriavidus necator [Van der Linden 2004]
- 1700 µmol/min/mg (purified enzyme, both reaction directions with substrates oxidized/reduced methyl viologen and H2/H+); Caldanaerobacter subterraneus subsp. tengcongensis [Soboh 2004]
- 2030 µmol/min/mg (purified hydrogenase, at 30°C); Cupriavidus necator [Tikhonova 2003]
- 230 µmol/min/mg (recombinant protein, pH 8.0, temperature not specified in the publication); Cupriavidus necator [Schiffels 2013]
- 25.2 µmol/min/mg (reaction with H2 and benzyl viologen, purified HoxI deletion mutant enzyme); Cupriavidus necator [Burgdorf 2005a]
- 30-100 µmol/min/mg (purified enzyme, forward reaction under aerobic conditions with NAD+); Cupriavidus necator [Van der Linden 2004]
- 30-40 µmol/min/mg; Cupriavidus necator [Popov 1985b]
- 34 µmol/min/mg (electron acceptor NAD+); Achromobacter ruhlandii [Grzeszik 1997]
- 35.1 µmol/min/mg (reaction with H2 and benzyl viologen, purified wild-type enzyme complex including HoxI); Cupriavidus necator [Burgdorf 2005a]
- 36.5 µmol/min/mg; Hydrogenomonas sp. [Pfitzner 1970]
- 38 µmol/min/mg (strain H16, electron acceptor NAD+); Cupriavidus necator [Grzeszik 1997]
- 39 µmol/min/mg (reaction with H2 and NAD+, purified HoxI deletion mutant enzyme); Cupriavidus necator [Burgdorf 2005a]
- 4.91 µmol/min/mg (H2 producing activity, strain UGL140102 grown without nitrogen and nickel, from host plant Hippophae rhamnoides, with reduced methyl viologen as electron donor); Frankia sp. [Leul 2005]
- 41.9 µmol/min/mg (reaction with H2 and NAD+, purified wild-type enzyme complex including HoxI); Cupriavidus necator [Burgdorf 2005a]
- 430 µmol/min/mg (pH 6.0, 40°C, measured by hydrogen uptake with methyl viologen as electron acceptor); Thermococcus stetteri [Zorin 1996]
- 45 µmol/min/mg; Rhodococcus opacus [Schneider 1984a]
- 5 µmol/min/mg (purified enzyme, H2 consumption); Caldanaerobacter subterraneus subsp. tengcongensis [Soboh 2004]
- 5.6 µmol/min/mg (strain Cd2/01, electron acceptor NAD+); Cupriavidus necator [Grzeszik 1997]
- 54.46 µmol/min/mg; Cupriavidus necator [Schneider 1976]
- 57 µmol/min/mg; Cupriavidus necator [Schneider 1979]
- 61.6 µmol/min/mg (reaction with NADH and ferrocyanide, purified HoxI deletion mutant enzyme); Cupriavidus necator [Burgdorf 2005a]
- 64.9 µmol/min/mg (reaction with NADH and ferrocyanide, purified wild-type enzyme complex including HoxI); Cupriavidus necator [Burgdorf 2005a]
- 67 µmol/min/mg (native purified enzyme complex from strain PCC 6803, hydrogen-forming activity, cofactor reduced methyl viologen); Synechocystis sp. [Schmitz 2002]
- 7.7 µmol/min/mg (electron acceptor NAD+); Achromobacter denitrificans [Grzeszik 1997]
- 72 µmol/min/mg (electron acceptor NAD+); Rhodococcus opacus [Grzeszik 1997]
- 85 µmol/min/mg (electron acceptor NAD+); Cupriavidus necator [Happe 2000]
- 87.78 µmol/min/mg (after 1155old purification, pH and temperature not specified in the publication); Synechocystis sp. [Germer 2009]
- 9.8 µmol/min/mg; Gloeocapsa alpicola [Serebryakova 2006]

Function:
- metabolism (the enzyme contributes to electron transport regulation when both photosynthetic and respiratory pathways are down-regulated); Synechocystis sp. PCC 6803 [De Rosa 2015]

Localisation:
- cytoplasm; Thiocapsa roseopersicina, Cupriavidus necator, Thermotoga maritima [Rakhely 2004, Burgdorf 2005a, Van der Linden 2004, Rakhely 2007, Schut 2009]
- cytoplasm (located as inclusion bodies in the DNA region of the cell); Cupriavidus necator [Rohde 1986]
- cytosol; Cupriavidus necator [Burgdorf 2002]
- membrane; Allochromatium vinosum [Kellers 2008]
- periplasm (soluble enzyme); Methylococcus capsulatus [Hanczar 2002]
- soluble; Hydrogenomonas sp., Cupriavidus necator, Rhodococcus opacus, Caldanaerobacter subterraneus subsp. tengcongensis [Pfitzner 1970, Rohde 1986, Hyman 1988a, Schneider 1976, Schneider 1977, Schneider 1984a, Friedrich 1984, Friedrich 1982, Schneider 1981, Schneider 1979, Schneider 1978, Loescher 2005, Burgdorf 2005a, Van der Linden 2004, Soboh 2004, van der Linden 2006]
- thylakoid; Synechocystis sp. PCC 6803 [Burroughs 2014]

Source tissue:
- activity is high in cells grown at low H2 partial pressure; Caldanaerobacter subterraneus subsp. tengcongensis [Soboh 2004]
- cells are grown heterotrophically in a fructose-glycerol minimal medium; Cupriavidus necator [van der Linden 2006]
- propionate-grown cell, fumarate-grown cell; Methanospirillum hungatei, Syntrophobacter fumaroxidans [Worm 2011]
- hypha; Frankia sp. R43 [Mohapatra 2004]
- syntrophic cell culture; Methanospirillum hungatei, Syntrophobacter fumaroxidans [Worm 2011]

Post-translational modification:
- six accessory proteins HypA-F (hydrogenase pleiotropic proteins) and one protease (HoxW) are necessary for post-translational processing of the bidirectional [NiFe] hydrogenase; Synechocystis sp. [Germer 2009]

Variants:
- construction of a HoxI deletion mutant enzyme, which shows different activation behaviour than the wild-type, it is not activated by and does not react with NADPH; Cupriavidus necator [Burgdorf 2005a]
- construction of an inactive null mutant strain, mutant strain growth characteristics, overview; Cupriavidus necator [Burgdorf 2002]
- in-frame deletion of HoxE, deletion of HoxH; Thiocapsa roseopersicina [Rakhely 2004]
- C461A (site-directed mutagenesis, catalytic subunit HoxH allele, mutant strain does not grow, inactive); Cupriavidus necator [Burgdorf 2002]
- D456N (site-directed mutagenesis, catalytic subunit HoxH allele, mutant strain does not grow, nearly inactive); Cupriavidus necator [Burgdorf 2002]
- D456S (site-directed mutagenesis, catalytic subunit HoxH allele, mutant strain does not grow, nearly inactive); Cupriavidus necator [Burgdorf 2002]
- E14Q (site-directed mutagenesis, catalytic subunit HoxH allele, mutant strain does not grow, inactive); Cupriavidus necator [Burgdorf 2002]
- E14V (site-directed mutagenesis, catalytic subunit HoxH allele, mutant strain does not grow, nearly inactive); Cupriavidus necator [Burgdorf 2002]
- G15A (site-directed mutagenesis, catalytic subunit HoxH allele, mutant strain does not grow, nearly inactive); Cupriavidus necator [Burgdorf 2002]
- H16L (in the HoxH-mutant protein H16L, H2 oxidation is impaired, but H2 production occurrs via a stable Ni-C state (N(III)-(H-)-Fe(II))); Cupriavidus necator [Loescher 2006]
- H16L (site-directed mutagenesis, catalytic subunit HoxH allele, mutant strain does not grow, highly reduced activity compared to the wild-type strain); Cupriavidus necator [Burgdorf 2002]
- H396L (site-directed mutagenesis, catalytic subunit HoxH allele, highly reduced activity compared to the wild-type strain); Cupriavidus necator [Burgdorf 2002]
- H396Q (site-directed mutagenesis, catalytic subunit HoxH allele, about 3.5fold reduced activity compared to the wild-type strain); Cupriavidus necator [Burgdorf 2002]
- H69Q (site-directed mutagenesis, catalytic subunit HoxH allele, about 5fold reduced activity compared to the wild-type strain); Cupriavidus necator [Burgdorf 2002]
- H69Q/P390A (site-directed mutagenesis, catalytic subunit HoxH alleles, reduced activity compared to the wild-type strain); Cupriavidus necator [Burgdorf 2002]
- I64A (site-directed mutagenesis, catalytic subunit HoxH allele, mutant strain does not grow, highly reduced activity compared to the wild-type strain); Cupriavidus necator [Burgdorf 2002]
- I64M (the mutation alters gas diffusion kinetics and improves O2 tolerance); Synechocystis sp. [Cano 2014]
- I64M/L107M (the mutant shows strongly reduced activity compared to the wild type enzyme); Synechocystis sp. [Cano 2014]
- I64M/L107M/L112M (the mutant shows strongly reduced activity compared to the wild type enzyme); Synechocystis sp. [Cano 2014]
- I64M/L112M (the mutant shows strongly reduced activity compared to the wild type enzyme); Synechocystis sp. [Cano 2014]
- L107F (the mutant shows reduced activity compared to the wild type enzyme); Synechocystis sp. [Cano 2014]
- L107M/L112M (the mutant shows reduced activity compared to the wild type enzyme); Synechocystis sp. [Cano 2014]
- L112F (the mutant shows strongly reduced activity compared to the wild type enzyme); Synechocystis sp. [Cano 2014]
- L112M (the mutant shows slightly reduced activity compared to the wild type enzyme); Synechocystis sp. [Cano 2014]
- L118A (site-directed mutagenesis, catalytic subunit HoxH allele, reduced activity compared to the wild-type strain); Cupriavidus necator [Burgdorf 2002]
- L118F (site-directed mutagenesis, catalytic subunit HoxH allele, mutant strain does not grow at O2 concentrations above 5%, about 4fold reduced activity compared to the wild-type strain); Cupriavidus necator [Burgdorf 2002]
- L118I (site-directed mutagenesis, catalytic subunit HoxH allele, reduced activity compared to the wild-type strain); Cupriavidus necator [Burgdorf 2002]
- L394A (site-directed mutagenesis, catalytic subunit HoxH allele, about 5fold reduced activity compared to the wild-type strain); Cupriavidus necator [Burgdorf 2002]
- L394N (site-directed mutagenesis, catalytic subunit HoxH allele, mutant strain does not grow, nearly inactive); Cupriavidus necator [Burgdorf 2002]
- P390A (site-directed mutagenesis, catalytic subunit HoxH allele, about 5fold reduced activity compared to the wild-type strain); Cupriavidus necator [Burgdorf 2002]
- R12L (site-directed mutagenesis, catalytic subunit HoxH allele, mutant strain does not grow, highly reduced activity compared to the wild-type strain); Cupriavidus necator [Burgdorf 2002]
- R12Q (site-directed mutagenesis, catalytic subunit HoxH allele, mutant strain does not grow, highly reduced activity compared to the wild-type strain); Cupriavidus necator [Burgdorf 2002]
- R391L (site-directed mutagenesis, catalytic subunit HoxH allele, mutant strain does not grow, inactive); Cupriavidus necator [Burgdorf 2002]
- R391Q (site-directed mutagenesis, catalytic subunit HoxH allele, mutant strain does not grow, inactive); Cupriavidus necator [Burgdorf 2002]
- R60Q (site-directed mutagenesis, catalytic subunit HoxH allele, highly reduced activity compared to the wild-type strain); Cupriavidus necator [Burgdorf 2002]
- S68V (site-directed mutagenesis, catalytic subunit HoxH allele, highly reduced activity compared to the wild-type strain); Cupriavidus necator [Burgdorf 2002]
- T415S (site-directed mutagenesis, catalytic subunit HoxH allele, about 5fold reduced activity compared to the wild-type strain); Cupriavidus necator [Burgdorf 2002]
- T415V (site-directed mutagenesis, catalytic subunit HoxH allele, highly reduced activity compared to the wild-type strain); Cupriavidus necator [Burgdorf 2002]
- T415V/N415H (site-directed mutagenesis, catalytic subunit HoxH alleles, O2-sensitive growth, highly reduced activity compared to the wild-type strain); Cupriavidus necator [Burgdorf 2002]

Subunits:
- enzyme is composed of 4 subunits; Rhodococcus opacus, Achromobacter denitrificans, Achromobacter ruhlandii [Grzeszik 1997]
- in low-salt buffer the tetrameric enzyme dissociates into 2 dimeric forms accompanied by the failure to reduce NAD+; Rhodococcus opacus [Porthun 2002]
- large dimer composed of 64000 Da and 31000 Da subunit contains 1 FMN, 1 [2Fe-2S] and 2 [4Fe-4S] cluster, diaphorase activity is located on large dimer, small dimer composed of 56000 Da and 27000 Da subunits contains 2 Ni and 1 [4Fe-4S]/[3Fe-xS] cluster, hydrogenase activity is localized on small dimer; Rhodococcus opacus [Schneider 1984b]
- structure analysis and subunit composition, HoxI is associated with the NADH-dehydrogenase moiety of the enzyme; Cupriavidus necator [Burgdorf 2005a]
- subunits HoxHY form a heterodimer which is responsible for the hydrogenase activity, subunits HoxFU form a heterodimer which is responsible for the NADH-dehydrogenase or diaphorase activity; Cupriavidus necator [Van der Linden 2004]
- the subunit HoxE, which is essential for the bidirectional hydrogenase activity, is included in a pentameric bidirectional hydrogenase complex HoxEFUYH in cyanobacteria, the complex forms dimer (HoxEFUYH)2, complex components are HoxE, HoxF, HoxH, HoxU, and HoxY, complex composition analysis, overview; Synechocystis sp. [Schmitz 2002]
- the subunit HoxE, which is essential for the bidirectional hydrogenase activity, is included in a pentameric bidirectional hydrogenase complex HoxEFUYH of the cyanobacterial-type, complex components are HoxE, HoxF, HoxH, HoxU, and HoxY; Thiocapsa roseopersicina [Rakhely 2004]
- use of a reverse micelle system for study of oligomeric structure; Cupriavidus necator [Tikhonova 2005]
- x * 18000, HoxE, SDS-PAGE, x * 21000, recombinant HIs-tagged HoxE, SDS-PAGE; Synechocystis sp. [Schmitz 2002]
- x * 50000, SDS-PAGE; Synechocystis sp. [Cano 2014]
- x * 63000 + x * 30000 + x * 26000 + x * 56000, SDS-PAGE, deduced from nucleotide sequence; Cupriavidus necator [Tran-Betcke 1990]
- hexamer (subunit stoichiometry of HoxFUYI2. Subunit HoxIhas a MW of 19000 Da as determined by SDS-PAGE); Cupriavidus necator [Burgdorf 2005a]
- oligomer (enzyme is composed as a dimer of pentamers, the latter consisting of subunit pairs HoxU with HoxF, and HoxY with HoxH, and a fifth 19 kDa subunit HoxI, i.e. B protein, the HoxFU dimer is the NADH-dehydrogenase moiety, the HoxHY dimer is the hydrogenase moiety, overview); Cupriavidus necator [Burgdorf 2005a]
- oligomer (heterotetrameric multifunctional enzyme showing both hydrogenase and diaphorase activities, subunits HoxHY form a heterodimer which is responsible for the hydrogenase activity with 56 kDa for HoxH and 26 kDa for HoxY, subunits HoxFU form a heterodimer which is responsible for the NADH-dehydrogenase, i.e. diaphorase activity); Cupriavidus necator [Tikhonova 2003]
- tetramer (1 * 64000 + 1 * 56000 + 1 * 31000 + 1 * 27000, native hydrogenase dissociates into two subunit dimers of 64000 Da and 1 * 31000 Da, and of 56000 Da and 27000 Da respectively, SDS-PAGE); Rhodococcus opacus [Schneider 1984a]
- tetramer (1 * 65000 + 1 * 64000 + 1 * 20000 + 1 * 14000, SDS-PAGE); Caldanaerobacter subterraneus subsp. tengcongensis [Soboh 2004]
- tetramer (1 * 67000 + 1 * 55000 + 1 * 26000 + 1 * 23000); Cupriavidus necator [Happe 2000]
- tetramer (enzyme is composed of 4 Hox subunits, HoxF, HoxH, HoxU, and HoxY, with MWs of 67 kDa, 55 kDa, 26 kDa, and 23 kDa); Cupriavidus necator [Van der Linden 2004]
- tetramer (the catalytic subunit is termed HoxH); Cupriavidus necator [Burgdorf 2002]

Enzyme: EC 1.12.1.2: hydrogen dehydrogenase.

References:
[Burgdorf 2002] Burgdorf, T.; De Lacey, A.L.; Friedrich, B. Functional analysis by site-directed mutagenesis of the NAD+-reducing hydrogenase from Ralstonia eutropha (2002), J. Bacteriol., 184, 6280-6288.
[Tran-Betcke 1990] Tran-Betcke, A.; Warnecke, U.; B๖cker, C.; Zaborosch, C.; Friedrich, B. Cloning and nucleotide sequences of the genes for the subunits of NAD-reducing hydrogenase of Alcaligenes eutrophus H16 (1990), J. Bacteriol., 172, 2920-2929.
[Pfitzner 1970] Pfitzner, J.; Linke, H.A.B.; Schlegel, H.G. Properties of the NAD-specific hydrogenase from Hydrogenomonas H 16 (1970), Arch. Mikrobiol., 71, 67-78.
[Rohde 1986] Rohde, M.; Johannssen, W.; Mayer, F. Immunocytochemical localization of the soluble NAD-dependent hydrogenase in cells of alcaligenes eutrophus (1986), FEMS Microbiol. Lett., 36, 83-86.
[Hyman 1988a] Hyman, M.R.; Arp, D.J. Reversible and irreversible effects of nitric oxide on the soluble hydrogenase from Alcaligenes eutrophus H16 (1988), Biochem. J., 254, 469-475.
[Popov 1985b] Popov, V.O.; Gazaryan, I.G.; Egorov, A.M.; Berezin, I.V. NAD-dependent hydrogenase from the hydrogen-oxidizing bacterium Alcaligenes eutrophum Z1. Kinetic studies of the NADH-dehydrogenase activity (1985), Biochim. Biophys. Acta, 827, 466-471.
[Schneider 1976] Schneider, K.; Schlegel, H.G. Purification and properties of soluble hydrogenase from Alcaligenes eutrophus H 16 (1976), Biochim. Biophys. Acta, 452, 66-80.
[Schneider 1977] Schneider, K.; Schlegel, H.G. Localization and stability of hydrogenases from aerobic hydrogen bacteria (1977), Arch. Microbiol., 112, 229-238.
[Aggag 1974] Aggag, M.; Schlegel, H.G. Studies on a gram-positive hydrogen bacterium, Nocardia opaca 1 b. III. Purification, stability and some properties of the soluble hydrogen dehydrogenase (1974), Arch. Microbiol., 100, 25-39.
[Schneider 1984a] Schneider, K.; Schlegel, H.G.; Jochim, K. Effect of nickel on activity and subunit composition of purified hydrogenase from Nocardia opaca 1 b (1984), Eur. J. Biochem., 138, 553-541.
[Schneider 1984b] Schneider, K.; Cammack, R.; Schlegel, H.G. Content and localization of FMN, Fe-S clusters and nickel in the NAD-linked hydrogenase of Nocardia opaca 1b (1984), Eur. J. Biochem., 142, 75-84.
[Friedrich 1984] Friedrich, C.G.; Suetin, S.; Lohmeyer, M. Nickel and iron incoorporation into soluble hydrogenase of alcaligenes eutrophus (1984), Arch. Microbiol., 140, 206-211.
[Friedrich 1982] Friedrich, C.G.; Schneider, K.; Friedrich, B. Nickel in the catalytically active hydrogenase of Alcaligenes eutrophus (1982), J. Bacteriol., 152, 42-48.
[Schneider 1981] Schneider, K.; Schlegel, H.G. Production of superoxide radicals by soluble hydrogenase from Alcaligenes eutrophus H16 (1981), Biochem. J., 193, 99-107.
[Schneider 1979] Schneider, K.; Cammack, R.; Schlegel, H.G.; Hall, D.O. The iron-sulphur centres of soluble hydrogenase from Alcaligenes eutrophus (1979), Biochim. Biophys. Acta, 578, 445-461.
[Schneider 1978] Schneider, K.; Schlegel, H.G. Identification and quantitative determination of the flavin component of soluble hydrogenase from Alcaligenes eutrophus (1978), Biochem. Biophys. Res. Commun., 84, 564-571.
[Grzeszik 1997] Grzeszik, C.; Ross, K.; Schneider, K.; Reh, M.; Schlegel, H.G. Location, catalytic activity, and subunit composition of NAD-reducing hydrogenases of some Alcaligenes strains and Rhodococcus opacus MR22 (1997), Arch. Microbiol., 167, 172-176.
[Happe 2000] Happe, R.P.; Roseboom, W.; Egert, G.; Friedrich, C.G.; Massanz, C.; Friedrich, B.; Albracht, S.P. Unusual FTIR and EPR properties of the H2-activating site of the cytoplasmic NAD-reducing hydrogenase from Ralstonia eutropha (2000), FEBS Lett., 466, 259-263.
[Porthun 2002] Porthun, A.; Bernhard, M.; Friedrich, B. Expression of a functional NAD-reducing [NiFe] hydrogenase from the gram-positive Rhodococcus opacus in the gram-negative Ralstonia eutropha (2002), Arch. Microbiol., 177, 159-166.
[Rakhely 2004] Rakhely, G.; Kovacs, A.T.; Maroti, G.; Fodor, B.D.; Csanadi, G.; Latinovics, D.; Kovacs, K.L. Cyanobacterial-type, heteropentameric, NAD+-reducing NiFe hydrogenase in the purple sulfur photosynthetic bacterium Thiocapsa roseopersicina (2004), Appl. Environ. Microbiol., 70, 722-728.
[Hanczar 2002] Hanczar, T.; Csaki, R.; Bodrossy, L.; Murrell, J.C.; Kovacs, K.L. Detection and localization of two hydrogenases in Methylococcus capsulatus (Bath) and their potential role in methane metabolism (2002), Arch. Microbiol., 177, 167-172.
[Loescher 2005] Loescher, S.; Burgdorf, T.; Buhrke, T.; Friedrich, B.; Dau, H.; Haumann, M. Non-standard structures of the Ni-Fe cofactor in the regulatory and the NAD-reducing hydrogenases from Ralstonia eutropha (2005), Biochem. Soc. Trans., 33, 25-27.
[Tikhonova 2003] Tikhonova, T.V.; Savel'eva, N.D.; Popov, V.O. Chemical modification of catalytically essential functional groups of NAD-dependent hydrogenase from Ralstonia eutropha H16 (2003), Biochemistry, 68, 994-1001.
[Schmitz 2002] Schmitz, O.; Boison, G.; Salzmann, H.; Bothe, H.; Schutz, K.; Wang, S.H.; Happe, T. HoxE - a subunit specific for the pentameric bidirectional hydrogenase complex (HoxEFUYH) of cyanobacteria (2002), Biochim. Biophys. Acta, 1554, 66-74.
[Leul 2005] Leul, M.; Mohapatra, A.; Sellstedt, A. Biodiversity of hydrogenases in Frankia (2005), Curr. Microbiol., 50, 17-23.
[Mohapatra 2004] Mohapatra, A.; Leul, M.; Mattsson, U.; Sellstedt, A. A hydrogen-evolving enzyme is present in Frankia sp. R43 (2004), FEMS Microbiol. Lett., 236, 235-240.
[Burgdorf 2005a] Burgdorf, T.; van der Linden, E.; Bernhard, M.; Yin, Q.Y.; Back, J.W.; Hartog, A.F.; Muijsers, A.O.; de Koster, C.G.; Albracht, S.P.; Friedrich, B. The soluble NAD+-Reducing [NiFe]-hydrogenase from Ralstonia eutropha H16 consists of six subunits and can be specifically activated by NADPH (2005), J. Bacteriol., 187, 3122-3132.
[Van der Linden 2004] Van der Linden, E.; Burgdorf, T.; Bernhard, M.; Bleijlevens, B.; Friedrich, B.; Albracht, S.P. The soluble [NiFe]-hydrogenase from Ralstonia eutropha contains four cyanides in its active site, one of which is responsible for the insensitivity towards oxygen (2004), J. Biol. Inorg. Chem., 9, 616-626.
[Soboh 2004] Soboh, B.; Linder, D.; Hedderich, R. A multisubunit membrane-bound [NiFe] hydrogenase and an NADH-dependent Fe-only hydrogenase in the fermenting bacterium Thermoanaerobacter tengcongensis (2004), Microbiology, 150, 2451-2463.
[Loescher 2006] Loescher, S.; Burgdorf, T.; Zebger, I.; Hildebrandt, P.; Dau, H.; Friedrich, B.; Haumann, M. Bias from H2 cleavage to production and coordination changes at the Ni-Fe active site in the NAD+-reducing hydrogenase from Ralstonia eutropha (2006), Biochemistry, 45, 11658-11665.
[Tikhonova 2005] Tikhonova, T.V.; Kurkin, S.A.; Klyachko, N.L.; Popov, V.O. Use of a reverse micelle system for study of oligomeric structure of NAD+-reducing hydrogenase from Ralstonia eutropha H16 (2005), Biochemistry, 70, 645-651.
[Serebryakova 2006] Serebryakova, L.T.; Sheremetieva, M.E. Characterization of catalytic properties of hydrogenase isolated from the unicellular cyanobacterium Gloeocapsa alpicola CALU 743 (2006), Biochemistry, 71, 1370-1376.
[van der Linden 2006] van der Linden, E.; Burgdorf, T.; de Lacey, A.L.; Buhrke, T.; Scholte, M.; Fernandez, V.M.; Friedrich, B.; Albracht, S.P. An improved purification procedure for the soluble [NiFe]-hydrogenase of Ralstonia eutropha: new insights into its (in)stability and spectroscopic properties (2006), J. Biol. Inorg. Chem., 11, 247-260.
[Kellers 2008] Kellers, P.; Ogata, H.; Lubitz, W. Purification, crystallization and preliminary X-ray analysis of the membrane-bound [NiFe] hydrogenase from Allochromatium vinosum (2008), Acta Crystallogr. Sect. F, 64, 719-722.
[Rakhely 2007] Rakhely, G.; Laurinavichene, T.V.; Tsygankov, A.A.; Kovacs, K.L. The role of Hox hydrogenase in the H2 metabolism of Thiocapsa roseopersicina (2007), Biochim. Biophys. Acta, 1767, 671-676.
[Germer 2009] Germer, F.; Zebger, I.; Saggu, M.; Lendzian, F.; Schulz, R.; Appel, J. Overexpression, isolation and spectroscopic characterization of the bidirectional [NiFe]-hydrogenase from Synechocystis sp. PCC 6803 (2009), J. Biol. Chem., 284, 36462-36472.
[Schut 2009] Schut, G.J.; Adams, M.W. The iron-hydrogenase of Thermotoga maritima utilizes ferredoxin and NADH synergistically: a new perspective on anaerobic hydrogen production (2009), J. Bacteriol., 191, 4451-4457.
[Worm 2011] Worm, P.; Stams, A.J.; Cheng, X.; Plugge, C.M. Growth- and substrate-dependent transcription of formate dehydrogenase and hydrogenase coding genes in Syntrophobacter fumaroxidans and Methanospirillum hungatei (2011), Microbiology, 157, 280-289.
[Lauterbach 2011b] Lauterbach, L.; Idris, Z.; Vincent, K.; Lenz, O. Catalytic properties of the isolated diaphorase fragment of the NAD +-reducing [NiFe]-hydrogenase from Ralstonia eutropha (2011), PLoS ONE, 6, e25939.
[Schiffels 2013] Schiffels, J.; Pinkenburg, O.; Schelden, M.; Aboulnaga, e.l.-.H.A.; Baumann, M.E.; Selmer, T. An innovative cloning platform enables large-scale production and maturation of an oxygen-tolerant [NiFe]-hydrogenase from Cupriavidus necator in Escherichia coli (2013), PLoS ONE, 8, e68812.
[Burroughs 2014] Burroughs, N.J.; Boehm, M.; Eckert, C.; Mastroianni, G.; Spence, E.M.; Yu, J.; Nixon, P.J.; Appel, J.; Mullineaux, C.W.; Bryan, S.J. Solar powered biohydrogen production requires specific localization of the hydrogenase (2014), Energy Environ. Sci., 7, 3791-3800 .
[Cano 2014] Cano, M.; Volbeda, A.; Guedeney, G.; Aubert-Jousset, E.; Richaud, P.; Peltier, G.; Cournac, L. Improved oxygen tolerance of the Synechocystis sp. PCC 6803 bidirectional hydrogenase by site-directed mutagenesis of putative residues of the gas diffusion channel (2014), Int. J. Hydrogen Energy, 39, 16872-16884 .
[De Rosa 2015] De Rosa, E.; Checchetto, V.; Franchin, C.; Bergantino, E.; Berto, P.; Szabo, I.; Giacometti, G.M.; Arrigoni, G.; Costantini, P. [NiFe]-hydrogenase is essential for cyanobacterium Synechocystis sp. PCC 6803 aerobic growth in the dark (2015), Sci. Rep., 5, 12424 .
[Zorin 1996] Zorin, N.; Medina, M.; Pusheva, M.; Gogotov, I.; Cammack, R. Hydrogenase from the thermophilic bacterium Thermococcus stetteri Isolation and characterisation of EPR-detectable redox centres (1996), FEMS Microbiol. Lett., 142, 71-76 .